Reaction: formyl-CoA (MNXM738242) [side 1] = formyl-CoA (MNXM738242) [side 2]
Mass and charge balanced. Transport between compartments.

The same reaction in each source database:
- BiGG: Formyl-CoA(4-) [cytosol] = Formyl-CoA(4-) [peroxisome]
- VMH: formyl-CoA(4-) [peroxisome] => formyl-CoA(4-) [cytosol]

Names: Formyl coa transport

Source identifiers: BiGG FORMCOAtx, VMH FORMCOAtx
MetaNetX MNXR99619
